The Neuropilin and Tolloid-like (Neto) Family (TC 8.A.47)

Transporter Classification Database family. Class 8: Accessory Factors Involved in Transport; subclass 8.A: Auxiliary transport proteins.

Kainate receptors are a family of ionotropic glutamate receptors whose physiological roles differ from those of other subtypes of glutamate receptors in that they predominantly serve as modulators, rather than mediators, of synaptic transmission (Copits and Swanson 2012). Neuronal kainate receptors exhibit unusually slow kinetic properties that have been difficult to reconcile with the behaviour of recombinant kainate receptors. However, the neuropilin and tolloid-like 1 (NETO1) and NETO2 proteins are auxiliary kainate receptor subunits that shape both the biophysical properties and synaptic localization of these receptors (Howe 2014). Several members of this family are large (700 - 900 aas; ~ twice as large as the monodomain proteins), and they contain at least two domains, an N-terminal domain belonging to TC family 8.A.47, and a fused domain belonging to TC family 8.A.154. In view of this fact, it can be surmised that the members of these two families may function together.

Neto2 also interacts with the neuron-specific K+-Cl- cotransporter (KCC2) in the central nervous system (CNS). Efficient KCC2 transport is essential for setting the neuronal Cl- gradient, which is required for fast GABAergic inhibition. Neto2 is required to maintain the normal abundance of KCC2 in neurons, and increases KCC2 function by binding to the active oligomeric form of this cotransporter (Mahadevan et al. 2015). The amino-terminal domains of GluK1 and GluK2 control the strikingly different trafficking properties between these two receptors and are critical for synaptic expression of heteromeric receptors at mossy fiber-CA3 synapses. They also mediate the differential dependence on Neto proteins for surface and synaptic trafficking of GluK1 and GluK2 (Sheng et al. 2017) and regulate interneuronal somatodendritic and presynaptic kainate receptors to control network inhibition (Wyeth et al. 2017).

Kainate receptor heteromerization with the auxiliary subunits, Neto1 and Neto2, attenuate polyamine ion-channel block by facilitating polyamine permeation (Brown et al. 2016). Relief of polyamine block in GluK2/GluK5 heteromers results from a key proline residue that produces architectural changes in the channel pore α-helical region. The neto auxiliary subunits exert an additive effect to heteromerization, and thus relieve the polyamine block.